SPTLC1
Organism: Homo sapiens
Identifier: O15269
Protein name: Serine palmitoyltransferase 1

Regulation collected from pathway and interaction resources:
1. ABL1 (Tyrosine-protein kinase ABL1) inhibits SPTLC1 [PhosphoSite, RLIMS-P, SIGNOR, iPTMnet; PMID 23629659]
2. FOXP3 (Forkhead box protein P3) regulates transcription of SPTLC1 [HTRIdb; PMID 20554955]
3. Phosphorylation at Tyr164 by ABL1 [PhosphoSite, RLIMS-P, SIGNOR; PMID 23629659]
4. Binding partners, no direction known: ORMDL3 [BioGRID, HINT; PMID 20182505, 30529276, 33558761, 33558762, 37308477]; SPTLC2 [HINT, HPRD, SPIKE; PMID 19416851, 33558761, 33558762, 35271311, 37308477, 10722674, 16189514]

Intercellular roles and location: intracellular, receptor, transmembrane